a nascent peptidoglycan with L,D cross links (meso-diaminopimelate containing) (cpd32217) in ModelSEED biochemistry

formula C126H196N13O46P2R3, charge -6; SMILES *O[C@@H]1O[C@H](CO)[C@@H](O[C@@H]2O[C@H](CO)[C@@H](O*)[C@H](O)[C@H]2NC(C)=O)[C@H](O[C@H](C)C(=O)N[C@@H](C)C(=O)N[C@H](CCC(=O)N[C@@H](CCC[C@@H](NC(=O)[C@H](CCC[C@@H]([NH3+])C(=O)[O-])NC(=O)CC[C@@H](NC(=O)[C@H](C)NC(=O)[C@@H](C)O[C@@H]2[C@@H](NC(C)=O)[C@@H](OP(=O)([O-])OP(=O)([O-])OC/C=C(/C)CC/C=C(/C)CC/C=C(/C)CC/C=C(/C)CC/C=C(/C)CC/C=C(/C)CC/C=C(/C)CC/C=C(/C)CC/C=C(\C)CC/C=C(\C)CCC=C(C)C)O[C@H](CO)[C@H]2O[C@@H]2O[C@H](CO)[C@@H](O*)[C@H](O)[C@H]2NC(C)=O)C(=O)[O-])C(=O)[O-])C(=O)N[C@H](C)C(=O)[O-])C(=O)[O-])[C@H]1NC(C)=O

MetaCyc CPD-17947

Formed in:
- CPD-17926 + CPD-17931 <=> D-Alanine + a nascent peptidoglycan with L,D cross links (meso-diaminopimelate containing) (rxn41194)
Consumed in:
- a nascent peptidoglycan with L,D cross links (meso-diaminopimelate containing) <=> H+ + Bactoprenyl diphosphate + a mature peptidoglycan with L,D cross-links (meso-diaminopimelate containing) (rxn47587)